2-deoxy-D-glucose 6-phosphate degradation

Organisms with evidence: Escherichia coli str. K-12 substr. MG1655
Source: MetaCyc

Reaction steps:
1. H2O + 2-deoxy-D-glucose 6-phosphate => 2-deoxy-D-glucose + phosphate (EC 3.1.3.68; 3.1.3.68-RXN)
   enzyme: 2-deoxyglucose-6-phosphate phosphatase [Escherichia coli], encoded by hxpB (b1727); cofactors: Mn2+; located in cytosol
   enzyme: 2-deoxy-D-glucose 6-phosphate phosphatase [Escherichia coli], encoded by phoA (b0383); located in periplasm (sensu Gram-negative Bacteria)
2. 2-deoxy-D-glucose + oxygen => 2-deoxy-D-glucono-1,5-lactone + hydrogen peroxide (EC 1.1.3.4; RXN-18514)
   no enzyme is linked to this step in the database
3. 2-deoxy-D-glucono-1,5-lactone + H2O => 2-deoxygluconate + H+ (RXN-18513; spontaneous)
4. 2-deoxygluconate + NAD+ => 3-dehydro-2-deoxy-D-gluconate + NADH + H+ (EC 1.1.1.125; KDUD-RXN)
   no enzyme is linked to this step in the database

Genes (2): hxpB, phoA

Identifier: PWY-8121
Pathway class: Sugar Degradation
Expected taxonomic range: Fungi; Bacteria
Key reactions: 3.1.3.68-RXN
